A human disease entry

Genes:
- ADSL (adenylosuccinate lyase)

Pathways:
- Purine metabolism (hsa00230)
- Alanine, aspartate and glutamate metabolism (hsa00250)

Name of this disease: Adenylosuccinate lyase deficiency
KEGG disease H00197
Category: Inherited metabolic disorder

Adenylosuccinate lyase deficiency is an autosomal-recessive disorder of the purine de novo synthesis pathway. Mental retardation is a major manifestation and most patients have seizures.

Classification:
- Human diseases in ICD-11 classification > 05 Endocrine, nutritional or metabolic diseases > Metabolic disorders > Inborn errors of metabolism > 5C55  Inborn errors of purine, pyrimidine or nucleotide metabolism

Cross-references:
- ICD-11: 5C55.0Y
- MeSH: C538235
- OMIM: 103050

References:
- Spiegel EK et al. Adenylosuccinate lyase deficiency. Mol Genet Metab 89:19-31 (2006) doi:10.1016/j.ymgme.2006.04.018
- Ciardo F et al. Neurologic aspects of adenylosuccinate lyase deficiency. J Child Neurol 16:301-8 (2001) doi:10.1177/088307380101600501
- Nassogne M et al. Adenylosuccinase deficiency: an unusual cause of early-onset epilepsy associated with acquired microcephaly. Brain Dev 22:383-6 (2000) doi:10.1016/S0387-7604(00)00154-6
